MNXR203474: reaction in the MetaNetX namespace

Reaction: UDP-N-acetyl-alpha-D-galactosamine (MNXM1100890) + a 3-O-{alpha-Neu5Ac-(2->3)-beta-D-Gal-(1->3)-[alpha-Neu5Ac-(2->6)]-alpha-D-GalNAc}-L-threonyl-[protein] (MNXM1135014) = UDP (MNXM1102128) + a 3-O-{[alpha-Neu5Ac-(2->3)]-beta-D-GalNAc-(1->4)-beta-D-Gal-(1->3)-[alpha-Neu5Ac-(2->6)]-alpha-D-GalNAc}-L-threonyl-[protein] (MNXM1563481)
Not balanced or not checked.

The same reaction in each source database:
- Rhea 81971: a 3-O-{alpha-Neu5Ac-(2->3)-beta-D-Gal-(1->3)-[alpha-Neu5Ac-(2->6)]-alpha-D-GalNAc}-L-threonyl-[protein] + UDP-N-acetyl-alpha-D-galactosamine = a 3-O-{[alpha-Neu5Ac-(2->3)]-beta-D-GalNAc-(1->4)-beta-D-Gal-(1->3)-[alpha-Neu5Ac-(2->6)]-alpha-D-GalNAc}-L-threonyl-[protein] + UDP + H(+)
